SBML model, repository biomodels-net/path2models: sce00010.Subliminal

Organism: Saccharomyces cerevisiae S288C
Publication: PMID 9847135

Compartments: cytosol (size 1) GO:0005829

Species
- sce:YKL060C: symbol sce_YKL060C; fixed; KEGG sce:YKL060C; UniProt P14540 FBA1
- beta-D-fructofuranose 1,6-bisphosphate: symbol C05378; CHEBI:28013
- glycerone phosphate: symbol C00111; CHEBI:16108
- D-glyceraldehyde 3-phosphate: symbol C00118; CHEBI:29052
- sce:YER073W: symbol sce_YER073W; fixed; KEGG sce:YER073W; UniProt P40047 ALD5
- sce:YOR374W: symbol sce_YOR374W; fixed; KEGG sce:YOR374W; UniProt P46367 ALD4
- sce:YPL061W: symbol sce_YPL061W; fixed; KEGG sce:YPL061W; UniProt P54115 ALD6
- acetaldehyde: symbol C00084; CHEBI:15343
- NAD(+): symbol C00003; CHEBI:15846
- water: symbol C00001; CHEBI:15377
- acetic acid: symbol C00033; CHEBI:15366
- NADH: symbol C00004; CHEBI:16908
- hydron: symbol C00080; CHEBI:15378
- sce:YMR169C: symbol sce_YMR169C; fixed; KEGG sce:YMR169C; UniProt P54114 ALD3
- sce:YMR170C: symbol sce_YMR170C; fixed; KEGG sce:YMR170C; UniProt P47771 ALD2
- NADP(+): symbol C00006; CHEBI:18009
- NADPH: symbol C00005; CHEBI:16474
- sce:YDL080C: symbol sce_YDL080C; fixed; KEGG sce:YDL080C; UniProt Q07471 THI3
- sce:YGR087C: symbol sce_YGR087C; fixed; KEGG sce:YGR087C; UniProt P26263 PDC6
- sce:YLR044C: symbol sce_YLR044C; fixed; KEGG sce:YLR044C; UniProt P06169 PDC1
- sce:YLR134W: symbol sce_YLR134W; fixed; KEGG sce:YLR134W; UniProt P16467 PDC5
- thiamine(1+) diphosphate: symbol C00068; CHEBI:9532
- 2-(1-hydroxyethyl)thiamine diphosphate: symbol C05125; CHEBI:978
- sce:YCR105W: symbol sce_YCR105W; fixed; KEGG sce:YCR105W; UniProt P25377 ADH7
- sce:YMR318C: symbol sce_YMR318C; fixed; KEGG sce:YMR318C; UniProt Q04894 ADH6
- ethanol: symbol C00469; CHEBI:16236
- sce:YBR145W: symbol sce_YBR145W; fixed; KEGG sce:YBR145W; UniProt P38113 ADH5
- sce:YDL168W: symbol sce_YDL168W; fixed; KEGG sce:YDL168W; UniProt P32771 SFA1
- sce:YGL256W: symbol sce_YGL256W; fixed; KEGG sce:YGL256W; UniProt P10127 ADH4
- sce:YMR083W: symbol sce_YMR083W; fixed; KEGG sce:YMR083W; UniProt P07246 ADH3
- sce:YMR303C: symbol sce_YMR303C; fixed; KEGG sce:YMR303C; UniProt P00331 ADH2
- sce:YOL086C: symbol sce_YOL086C; fixed; KEGG sce:YOL086C; UniProt P00330 ADH1
- pyruvic acid: symbol C00022; CHEBI:32816
- carbon dioxide: symbol C00011; CHEBI:16526
- sce:YBR221C: symbol sce_YBR221C; fixed; KEGG sce:YBR221C; UniProt P32473 PDB1
- sce:YER178W: symbol sce_YER178W; fixed; KEGG sce:YER178W; UniProt P16387 PDA1
- Enzyme N6-(lipoyl)lysine: symbol C15972; KEGG C15972
- [Dihydrolipoyllysine-residue acetyltransferase] S-acetyldihydrolipoyllysine: symbol C16255; KEGG C16255
- sce:YNL071W: symbol sce_YNL071W; fixed; KEGG sce:YNL071W; UniProt P12695 LAT1
- acetyl-CoA: symbol C00024; CHEBI:15351
- Enzyme N6-(dihydrolipoyl)lysine: symbol C15973; KEGG C15973
- coenzyme A: symbol C00010; CHEBI:15346
- sce:YAL038W: symbol sce_YAL038W; fixed; KEGG sce:YAL038W; UniProt P00549 CDC19
- sce:YOR347C: symbol sce_YOR347C; fixed; KEGG sce:YOR347C; UniProt P52489 PYK2
- ATP: symbol C00002; CHEBI:15422
- ADP: symbol C00008; CHEBI:16761
- phosphoenolpyruvic acid: symbol C00074; CHEBI:18021; CHEBI:44897
- sce:YGR254W: symbol sce_YGR254W; fixed; KEGG sce:YGR254W; UniProt P00924 ENO1
- sce:YHR174W: symbol sce_YHR174W; fixed; KEGG sce:YHR174W; UniProt P00925 ENO2
- sce:YMR323W: symbol sce_YMR323W; fixed; KEGG sce:YMR323W; UniProt P42222 ERR3
- sce:YOR393W: symbol sce_YOR393W; fixed; KEGG sce:YOR393W; UniProt P0CX10 ERR1; UniProt P0CX11 ERR2
- 2-phospho-D-glyceric acid: symbol C00631; CHEBI:17835
- sce:YDL021W: symbol sce_YDL021W; fixed; KEGG sce:YDL021W; UniProt Q12008 GPM2
- sce:YKL152C: symbol sce_YKL152C; fixed; KEGG sce:YKL152C; UniProt P00950 GPM1
- sce:YKR043C: symbol sce_YKR043C; fixed; KEGG sce:YKR043C; UniProt P36136 SHB17
- 3-phospho-D-glyceric acid: symbol C00197; CHEBI:17794
- sce:YGR192C: symbol sce_YGR192C; fixed; KEGG sce:YGR192C; UniProt P00359 TDH3
- sce:YJL052W: symbol sce_YJL052W; fixed; KEGG sce:YJL052W; UniProt P00360 TDH1
- sce:YJR009C: symbol sce_YJR009C; fixed; KEGG sce:YJR009C; UniProt P00358 TDH2
- phosphate(3-): symbol C00009; CHEBI:18367
- 3-phospho-D-glyceroyl dihydrogen phosphate: symbol C00236; CHEBI:16001
- sce:YDR050C: symbol sce_YDR050C; fixed; KEGG sce:YDR050C; UniProt P00942 TPI1
- sce:YGR240C: symbol sce_YGR240C; fixed; KEGG sce:YGR240C; UniProt P16861 PFK1
- sce:YMR205C: symbol sce_YMR205C; fixed; KEGG sce:YMR205C; UniProt P16862 PFK2
- beta-D-fructofuranose 6-phosphate: symbol C05345; CHEBI:16084
- sce:YLR377C: symbol sce_YLR377C; fixed; KEGG sce:YLR377C; UniProt P09201 FBP1
- sce:YBR196C: symbol sce_YBR196C; fixed; KEGG sce:YBR196C; UniProt P12709 PGI1
- alpha-D-glucose 6-phosphate: symbol C00668; CHEBI:17665
- sce:YKL127W: symbol sce_YKL127W; fixed; KEGG sce:YKL127W; UniProt P33401 PGM1
- sce:YMR105C: symbol sce_YMR105C; fixed; KEGG sce:YMR105C; UniProt P37012 PGM2
- sce:YMR278W: symbol sce_YMR278W; fixed; KEGG sce:YMR278W; UniProt Q03262 PRM15
- D-glucopyranose 1-phosphate: symbol C00103; CHEBI:16077
- beta-D-glucose 6-phosphate: symbol C01172; CHEBI:17719
- sce:YCL040W: symbol sce_YCL040W; fixed; KEGG sce:YCL040W; UniProt P17709 GLK1
- sce:YFR053C: symbol sce_YFR053C; fixed; KEGG sce:YFR053C; UniProt P04806 HXK1
- sce:YGL253W: symbol sce_YGL253W; fixed; KEGG sce:YGL253W; UniProt P04807 HXK2
- beta-D-glucose: symbol C00221; CHEBI:15903
- sce:YBR019C: symbol sce_YBR019C; fixed; KEGG sce:YBR019C; UniProt P04397 GAL10
- alpha-D-glucose: symbol C00267; CHEBI:17925
- sce:YFL018C: symbol sce_YFL018C; fixed; KEGG sce:YFL018C; UniProt P09624 LPD1
- sce:YPL017C: symbol sce_YPL017C; fixed; KEGG sce:YPL017C; UniProt Q02733 IRC15
- sce:YCR012W: symbol sce_YCR012W; fixed; KEGG sce:YCR012W; UniProt P00560 PGK1
- sce:YKR097W: symbol sce_YKR097W; fixed; KEGG sce:YKR097W; UniProt P10963 PCK1
- oxaloacetic acid: symbol C00036; CHEBI:30744
- sce:YAL054C: symbol sce_YAL054C; fixed; KEGG sce:YAL054C; UniProt Q01574 ACS1
- sce:YLR153C: symbol sce_YLR153C; fixed; KEGG sce:YLR153C; UniProt P52910 ACS2
- AMP: symbol C00020; CHEBI:16027
- diphosphate(4-): symbol C00013; CHEBI:18361; CHEBI:29888

Reactions
1. beta-D-fructose-1,6-bisphosphate D-glyceraldehyde-3-phosphate-lyase (glycerone-phosphate-forming) (biochemical reaction): beta-D-fructofuranose 1,6-bisphosphate <=> glycerone phosphate + D-glyceraldehyde 3-phosphate
   modifier: sce:YKL060C
   EC 4.1.2.13, KEGG rn00010, KEGG rn00030, KEGG rn00051, KEGG rn01100, KEGG rn01110, KEGG rn01120, KEGG R01070, PMID 9847135
2. Acetaldehyde:NAD+ oxidoreductase (biochemical reaction): acetaldehyde + NAD(+) + water <=> acetic acid + NADH + hydron
   modifiers: sce:YER073W, sce:YOR374W, sce:YPL061W
   EC 1.2.1.3, KEGG rn00010, KEGG rn00620, KEGG rn01100, KEGG rn01110, KEGG rn01120, KEGG R00710, PMID 9847135
3. Acetaldehyde:NADP+ oxidoreductase (biochemical reaction): acetaldehyde + NADP(+) + water <=> acetic acid + NADPH + hydron
   modifiers: sce:YMR169C, sce:YMR170C
   EC 1.2.1.4, KEGG rn00010, KEGG rn00620, KEGG rn01100, KEGG rn01120, KEGG R00711, PMID 9847135
4. R00755 (biochemical reaction): 2-(1-hydroxyethyl)thiamine diphosphate => acetaldehyde + thiamine(1+) diphosphate
   modifiers: sce:YDL080C, sce:YGR087C, sce:YLR044C, sce:YLR134W
   EC 4.1.1.1, KEGG rn00010, KEGG rn01100, KEGG R00755, PMID 9847135
5. Ethanol:NADP+ oxidoreductase (biochemical reaction): ethanol + NADP(+) <=> acetaldehyde + NADPH + hydron
   modifiers: sce:YCR105W, sce:YMR318C
   EC 1.1.1.2, KEGG rn00010, KEGG rn01100, KEGG rn01110, KEGG rn01120, KEGG R00746, PMID 9847135
6. ethanol:NAD+ oxidoreductase (biochemical reaction): ethanol + NAD(+) <=> acetaldehyde + NADH + hydron
   modifiers: sce:YBR145W, sce:YDL168W, sce:YGL256W, sce:YMR083W, sce:YMR303C, sce:YOL086C
   EC 1.1.1.1, KEGG rn00010, KEGG rn01100, KEGG rn01110, KEGG rn01120, KEGG R00754, PMID 9847135
7. pyruvate:thiamin diphosphate acetaldehydetransferase (decarboxylating) (biochemical reaction): pyruvic acid + thiamine(1+) diphosphate => 2-(1-hydroxyethyl)thiamine diphosphate + carbon dioxide
   modifiers: sce:YDL080C, sce:YGR087C, sce:YLR044C, sce:YLR134W
   EC 4.1.1.1, KEGG rn00010, KEGG rn00020, KEGG rn00290, KEGG rn00620, KEGG rn00650, KEGG rn01100, KEGG rn01110, PMID 9847135
8. R03270 (biochemical reaction): 2-(1-hydroxyethyl)thiamine diphosphate + Enzyme N6-(lipoyl)lysine => [Dihydrolipoyllysine-residue acetyltransferase] S-acetyldihydrolipoyllysine + thiamine(1+) diphosphate
   modifiers: sce:YBR221C, sce:YER178W
   EC 1.2.4.1, KEGG rn00010, KEGG rn00020, KEGG rn00620, KEGG rn01110, KEGG rn01120, KEGG R03270, PMID 9847135
9. acetyl-CoA:enzyme N6-(dihydrolipoyl)lysine S-acetyltransferase (biochemical reaction): acetyl-CoA + Enzyme N6-(dihydrolipoyl)lysine <=> coenzyme A + [Dihydrolipoyllysine-residue acetyltransferase] S-acetyldihydrolipoyllysine
   modifier: sce:YNL071W
   EC 2.3.1.12, KEGG rn00010, KEGG rn00020, KEGG rn00620, KEGG rn01110, KEGG rn01120, KEGG R02569, PMID 9847135
10. ATP:pyruvate 2-O-phosphotransferase (biochemical reaction): ADP + phosphoenolpyruvic acid => ATP + pyruvic acid
   modifiers: sce:YAL038W, sce:YOR347C
   EC 2.7.1.40, KEGG rn00010, KEGG rn00230, KEGG rn00620, KEGG rn00710, KEGG rn01100, KEGG rn01110, KEGG rn01120, PMID 9847135
11. 2-phospho-D-glycerate hydro-lyase (phosphoenolpyruvate-forming) (biochemical reaction): 2-phospho-D-glyceric acid <=> phosphoenolpyruvic acid + water
   modifiers: sce:YGR254W, sce:YHR174W, sce:YMR323W, sce:YOR393W
   EC 4.2.1.11, KEGG rn00010, KEGG rn00680, KEGG rn01100, KEGG rn01110, KEGG rn01120, KEGG R00658, PMID 9847135
12. 2-Phospho-D-glycerate 2,3-phosphomutase (biochemical reaction): 2-phospho-D-glyceric acid <=> 3-phospho-D-glyceric acid
   modifiers: sce:YDL021W, sce:YKL152C, sce:YKR043C
   EC 5.4.2.1, KEGG rn00010, KEGG rn00680, KEGG rn01100, KEGG rn01110, KEGG rn01120, KEGG R01518, PMID 9847135
13. D-glyceraldehyde-3-phosphate:NAD+ oxidoreductase (phosphorylating) (biochemical reaction): D-glyceraldehyde 3-phosphate + phosphate(3-) + NAD(+) <=> 3-phospho-D-glyceroyl dihydrogen phosphate + NADH + hydron
   modifiers: sce:YGR192C, sce:YJL052W, sce:YJR009C
   EC 1.2.1.59, KEGG rn00010, KEGG rn00710, KEGG rn01100, KEGG rn01110, KEGG rn01120, KEGG R01061, PMID 9847135
14. D-glyceraldehyde-3-phosphate aldose-ketose-isomerase (biochemical reaction): D-glyceraldehyde 3-phosphate <=> glycerone phosphate
   modifier: sce:YDR050C
   EC 5.3.1.1, KEGG rn00010, KEGG rn00051, KEGG rn00562, KEGG rn00710, KEGG rn01100, KEGG rn01110, KEGG rn01120, PMID 9847135
15. ATP:D-fructose-6-phosphate 1-phosphotransferase (biochemical reaction): ATP + beta-D-fructofuranose 6-phosphate => ADP + beta-D-fructofuranose 1,6-bisphosphate
   modifiers: sce:YGR240C, sce:YMR205C
   EC 2.7.1.11, KEGG rn00010, KEGG rn00030, KEGG rn00051, KEGG rn00680, KEGG rn01100, KEGG rn01110, KEGG rn01120, PMID 9847135
16. beta-D-Fructose 1,6-bisphosphate 1-phosphohydrolase (biochemical reaction): beta-D-fructofuranose 1,6-bisphosphate + water => beta-D-fructofuranose 6-phosphate + phosphate(3-)
   modifier: sce:YLR377C
   EC 3.1.3.11, KEGG rn00010, KEGG rn00030, KEGG rn00051, KEGG rn01100, KEGG rn01110, KEGG rn01120, KEGG R04780, PMID 9847135
17. alpha-D-Glucose 6-phosphate ketol-isomerase (biochemical reaction): alpha-D-glucose 6-phosphate <=> beta-D-fructofuranose 6-phosphate
   modifier: sce:YBR196C
   EC 5.3.1.9, KEGG rn00010, KEGG rn00030, KEGG rn00500, KEGG rn00520, KEGG rn01100, KEGG rn01110, KEGG rn01120, PMID 9847135
18. alpha-D-Glucose 1-phosphate 1,6-phosphomutase (biochemical reaction): D-glucopyranose 1-phosphate <=> alpha-D-glucose 6-phosphate
   modifiers: sce:YKL127W, sce:YMR105C, sce:YMR278W
   EC 5.4.2.5, KEGG rn00010, KEGG rn00052, KEGG rn00500, KEGG rn00520, KEGG rn01100, KEGG rn01110, KEGG rn01120, PMID 9847135
19. beta-D-Glucose 6-phosphate ketol-isomerase (biochemical reaction): beta-D-glucose 6-phosphate <=> beta-D-fructofuranose 6-phosphate
   modifier: sce:YBR196C
   EC 5.3.1.9, KEGG rn00010, KEGG rn01100, KEGG rn01110, KEGG rn01120, KEGG R03321, PMID 9847135
20. ATP:beta-D-glucose 6-phosphotransferase (biochemical reaction): ATP + beta-D-glucose => ADP + beta-D-glucose 6-phosphate
   modifiers: sce:YCL040W, sce:YFR053C, sce:YGL253W
   EC 2.7.1.1, KEGG rn00010, KEGG rn01110, KEGG rn01120, KEGG R01600, PMID 9847135
21. alpha-D-Glucose 6-phosphate ketol-isomerase (biochemical reaction): alpha-D-glucose 6-phosphate <=> beta-D-glucose 6-phosphate
   modifier: sce:YBR196C
   EC 5.3.1.9, KEGG rn00010, KEGG rn00030, KEGG rn01100, KEGG rn01110, KEGG rn01120, KEGG R02739, PMID 9847135
22. D-Glucose 1-epimerase (biochemical reaction): alpha-D-glucose <=> beta-D-glucose
   modifier: sce:YBR019C
   EC 5.1.3.3, KEGG rn00010, KEGG rn01110, KEGG rn01120, KEGG R01602, PMID 9847135
23. ATP:alpha-D-glucose 6-phosphotransferase (biochemical reaction): ATP + alpha-D-glucose => ADP + alpha-D-glucose 6-phosphate
   modifiers: sce:YCL040W, sce:YFR053C, sce:YGL253W
   EC 2.7.1.1, KEGG rn00010, KEGG rn00052, KEGG rn00500, KEGG rn00520, KEGG rn01100, KEGG rn01110, KEGG rn01120, PMID 9847135
24. enzyme N6-(dihydrolipoyl)lysine:NAD+ oxidoreductase (biochemical reaction): Enzyme N6-(dihydrolipoyl)lysine + NAD(+) <=> Enzyme N6-(lipoyl)lysine + NADH + hydron
   modifiers: sce:YFL018C, sce:YPL017C
   EC 1.8.1.4, KEGG rn00010, KEGG rn00020, KEGG rn00280, KEGG rn00620, KEGG rn01100, KEGG rn01110, KEGG rn01120, PMID 9847135
25. ATP:3-phospho-D-glycerate 1-phosphotransferase (biochemical reaction): ATP + 3-phospho-D-glyceric acid <=> ADP + 3-phospho-D-glyceroyl dihydrogen phosphate
   modifier: sce:YCR012W
   EC 2.7.2.3, KEGG rn00010, KEGG rn00710, KEGG rn01100, KEGG rn01110, KEGG rn01120, KEGG R01512, PMID 9847135
26. ATP:oxaloacetate carboxy-lyase (transphosphorylatingphosphoenolpyruvate-forming) (biochemical reaction): ATP + oxaloacetic acid => ADP + phosphoenolpyruvic acid + carbon dioxide
   modifier: sce:YKR097W
   EC 4.1.1.49, KEGG rn00010, KEGG rn00020, KEGG rn00620, KEGG rn00710, KEGG rn01100, KEGG rn01110, KEGG rn01120, PMID 9847135
27. Acetate:CoA ligase (AMP-forming) (biochemical reaction): ATP + acetic acid + coenzyme A => AMP + diphosphate(4-) + acetyl-CoA
   modifiers: sce:YAL054C, sce:YLR153C
   EC 6.2.1.1, KEGG rn00010, KEGG rn00680, KEGG rn00720, KEGG rn01100, KEGG rn01110, KEGG rn01120, KEGG R00235, PMID 9847135